Regulator: DHFR
Type: protein
Organism: Homo sapiens
Identifier: P00374
Protein name: Dihydrofolate reductase

Targets:
1. DHFR up-regulates the quantity of (6S)-5,6,7,8-tetrahydrofolate(2-) (small molecule) by chemical modification. PMID 21876184
2. DHFR down-regulates the quantity of dihydrofolate(2-) (small molecule) by chemical modification. PMID 21876184